Owen1998 - Tumour  treatment model (BioModels BIOMD0000000650)

Publication: PMID 9661282
Annotated as: GO:0002837

Owen1998 - tumour treatment model
This model is described in the article:
Modelling the macrophage invasion of tumours: effects on growth and composition.
Owen MR, Sherratt JA.
IMA J Math Appl Med Biol 1998 Jun; 15(2): 165-185
Abstract:
Even in the early stages of their development, tumours are not simply a homogeneous grouping of mutant cells; rather, they develop in tandem with normal tissue cells, and also recruit other cell types including lymphatic cells and the endothelial cells required for the development of a blood supply. It has been repeatedly seen that macrophages form a significant proportion of the tumour mass, and that they can have a variety of effects upon the tumour, leading to a delicate balance between growth promotion and inhibition. This paper develops a model for the early, avascular growth of a tumour, concentrating on the inhibitory effect of macrophages due to their cytolytic activity. It is shown that such an immune response is not sufficient to prevent growth, due to it being a second-order process with respect to the density of the tumour cells present. However, the presence of macrophages does have important effects on the tumour composition, and the authors perform a detailed bifurcation analysis of their model to clarify this. An extended model is also considered which incorporates addition of exogenous chemical regulators. In this case, the model admits the possibility of tumour regression, and the therapeutic implications of this are discussed.

Compartments: compartment (size 1) 

Species
- macrophage: symbol l; initial 0.1; fixed; BTO:0000801
- mutated cell: symbol m; initial 0.9; fixed; CL:0001063
- normal cell: symbol n; initial 0.9; fixed; G0:0005623

Rules and equations
- d(l)/dt = A * l * (m + F) * (N + 1) / (N + l + m + n) + I * (1 + S * (m + F)) - K_l * l * m * (m + F) - delta_l * l
- d(m)/dt = xi * m * (N + 1) / (N + l + m + n) - m - K_m * l * m * (m + F)
- d(n)/dt = n * (N + 1) / (N + l + m + n) - n

Parameters
A = 0.025; N = 1; I = 0.01; K_l = 17.857; delta_l = 0.1; K_m = 25; sigma = 0.7823; xi = 2; S = 62.5; F = 0; treatment_start = 10; treatment_end = 400
sink = 0

Events
- treatment start: when time >= treatment_start, set F = 0.072
- treatment end: when time >= treatment_end, set F = 0